5-chloro-2-methyl-dienelactone (cpd22844) in ModelSEED biochemistry

formula C7H4ClO4, charge -1, mass 188.0; SMILES CC1=C/C(=C(/Cl)C(=O)[O-])OC1=O; InChIKey XYOSONPHVWTSJL-PLNGDYQASA-M

MetaCyc CPD-10842

Formed in:
- 2,3-dichloro-5-methyl-muconate <=> Cl- + 5-chloro-2-methyl-dienelactone (rxn20857)
- 2-chloro-2-(2-chloro-4-methyl-5-oxofuran-2-yl)acetate <=> H+ + Cl- + 5-chloro-2-methyl-dienelactone (rxn44506)
Consumed in:
- H2O + 5-chloro-2-methyl-dienelactone => H+ + 5-chloro-2-methyl-maleylacetate (rxn20858)